C1z-C8y:O1a-*:C2y+C5x+N1x-C8y+C8y+N4x; N2x-N4x:*-*:C2y+C5x-C8y+C8y
KEGG reaction class RC02551 (atom-type changes at the reaction centre, the different atoms and the matched atoms)

## Substrate-product pairs
  Urate / 5-Hydroxyisourate

## Reactions
  Urate + Oxygen + H2O <=> 5-Hydroxyisourate + Hydrogen peroxide (R02106)
  Urate + NADH + H+ + Oxygen <=> 5-Hydroxyisourate + NAD+ + H2O (R09514)

## Pathways
  Purine metabolism (rn00230)
  Metabolic pathways (rn01100)
  Microbial metabolism in diverse environments (rn01120)

## Orthologs
  urate oxidase [EC:1.7.3.3] (K00365)
  urate oxidase / 2-oxo-4-hydroxy-4-carboxy-5-ureidoimidazoline decarboxylase [EC:1.7.3.3 4.1.1.97] (K16838)
  FAD-dependent urate hydroxylase [EC:1.14.13.113] (K16839)
  FAD-dependent urate hydroxylase [EC:1.14.13.113] (K22879)
